MNXR153915: 3-Dehydrocholic acid transport via sodium cotransport

Reaction: 3-Dehydrocholic acid [side 1] + 2 Na(+) [side 1] = 3-Dehydrocholic acid [side 2] + 2 Na(+) [side 2]
Mass and charge balanced. Transport between compartments.
Compounds:
- 3-Dehydrocholic acid (MNXM1091751; biggM:3dhchol)
- Na(+) (MNXM27; chebi:29101), Na, charge 1, SMILES [Na+]

The same reaction in each source database:
- BiGG 3DHCHOLt2 (3-Dehydrocholic acid transport via sodium cotransport): 2 Sodium [cytosol] + 3-Dehydrocholic acid; 3oxo-7alpha,12alpha-Dihydroxy-5beta-cholan-24-oic acid [cytosol] = 2 Sodium [extracellular] + 3-Dehydrocholic acid; 3oxo-7alpha,12alpha-Dihydroxy-5beta-cholan-24-oic acid [extracellular]
